epofenonane
Homo sapiens, Comparative Toxicogenomics Database, MeSH C012154

Epofenonane results in increased activity of protein:
- NR1I3 (PMID 28927721)
